1-(9Z,12Z,15Z-octadecatrienoyl)-sn-glycero-3-phosphoethanolamine (cpd25199) in ModelSEED biochemistry

formula C23H42NO7P, charge 0, mass 475.0; SMILES CC/C=C\C/C=C\C/C=C\CCCCCCCC(=O)OC[C@@H](O)COP(=O)([O-])OCC[NH3+]; InChIKey NTBBASCGALPTDC-WOBXFXBNSA-N

Synonyms: 1-(alpha-linolenoyl)-sn-glycero-3-phosphoethanolamine; 1-18:3-2-lysophosphatidylethanolamine; 1-18:3-lysoPE; 1-18:3-lysophosphatidylethanolamine

MetaCyc CPD-8357

Formed in:
- H2O [inside] + ATP [inside] + 1-(9Z,12Z,15Z-octadecatrienoyl)-sn-glycero-3-phosphoethanolamine [inside] => ADP [inside] + Phosphate [inside] + H+ [inside] + 1-(9Z,12Z,15Z-octadecatrienoyl)-sn-glycero-3-phosphoethanolamine [outside] (rxn18290, EC 3.6.3.1)